Possible Homo sapiens genes, matched automatically to the figure's text: NNT, PRX, UCP1

Caption: Overview of key cellular metabolic pathways in which NAD(P)H and FAD are involved, including glycolysis, the TCA cycle, oxidative phosphorylation, fatty acid oxidation and synthesis, and the glutathione pathway. Important shuttles such as the G3P, A-M, and I-α-KG shuttles, responsible for maintaining distinct redox states in the mitochondria and the cytosol, are also included. Abbreviations: A-M, aspartate–malate; CoA, coenzyme A; FAD, flavin adenine dinucleotide; G3P, glycerol-3-phosphate; GSH, glutathione; I-α-KG, isocitrate-α-ketoglutarate; NAD+, nicotinamide adenine dinucleotide; NADH, reduced nicotinamide adenine dinucleotide; NADP+, nicotinamide adenine dinucleotide phosphate; NADPH, reduced nicotinamide adenine dinucleotide phosphate; TCA, tricarboxylic acid. Illustration created by Adriana Sanchez Hernandez, Department of Biomedical Engineering, Tufts University.
Paper: Label-Free Optical Metabolic Imaging in Cells and Tissues. Irene Georgakoudi, et al. Annu Rev Biomed Eng. 2023 Dec 16;25(NA). PMC10733979, F1
Pathway figure: Key cellular metabolic pathways in which NAD(P)H and FAD are involved, including glycolysis, the TCA cycle, oxidative phosphorylation, fatty acid oxidation and synthesis, and the glutathione pathway
